Spata33 (MGI:MGI:2444920)
GO-CAM causal activity model. Organism: Mus musculus.

Annotated activities:
- Spata33 acts causally upstream of or within intracellular protein localization (input calcineurin complex; input Ppp3cc; input Ppp3r2; ends in sperm mitochondrial sheath) [PMID 34446558]
- Spata33 acts causally upstream of or within fertilization [PMID 34446558]
- Spata33 acts causally upstream of or within flagellated sperm motility (part of fertilization; occurs in sperm) [PMID 34446558]
- Spata33 has protein binding; input Vdac2 [PMID 34446558]
- Spata33 has protein binding; input Ppp3cc [PMID 34446558]
- Spata33 has protein-containing complex binding; input Ppp3cc; input Ppp3r2; input calcineurin complex [PMID 34446558]
Other statements:
- Spata33 (located in cytoplasm (part of spermatocyte)) [PMID 23844118]
- Spata33 (located in cytoplasm (part of spermatogonium)) [PMID 23844118]
- Spata33 (located in nucleus (part of spermatocyte)) [PMID 23844118]
- Spata33 (located in nucleus (part of spermatogonium)) [PMID 23844118]
- Spata33 (located in sperm mitochondrial sheath (part of sperm)) [PMID 34446558]